Pathway figure: Proposed model for CD36 involvement in calcium influx, cPLA2 activation, and PGE2synthesis
Paper: CD36 Protein Is Involved in Store-operated Calcium Flux, Phospholipase A2 Activation, and Production of Prostaglandin E2. Ondrej Kuda, et al. J Biol Chem. 2011 May 20;286(20):17785-17795. PMC3093854, F8
Candidate Homo sapiens genes, from OCR of the figure and alias matching: FYN, MAPK3, ATP2A2, CD36, MAPK1

Caption: Proposed model for CD36 involvement in calcium influx, cPLA2 activation, and PGE2synthesis. UTP or thapsigargin (TG) treatment releases ER calcium via different mechanisms. Thapsigargin inhibits the ER calcium pump SERCA2, and UTP acts via membrane purinergic receptors (P2Y) to activate the inositol triphosphate pathway for ER calcium release. The increase in cytosolic calcium drives CD36 to the plasma membrane or inhibits its internalization. CD36 persistent localization at the plasma membrane allows the associated Src family kinase Fyn to phosphorylate and activate membrane calcium channels responsive to ER calcium depletion. The sustained rise in intracellular calcium translocates cPLA2 to nuclear and ER membranes, where it acts to release arachidonic acid from the sn-2 position of phospholipids. The enzyme is also activated via CD36-dependent phosphorylation by the MAPK ERK1/2. The arachidonic acid produced is either released from the cell or converted by cyclooxygenases into eicosanoids, bioactive molecules with pleiotropic effects in inflammation. One of the major products formed from arachidonic acid by the cyclooxygenase pathway is PGE2.
